MNXR194495: L-glutamate,2-oxoglutarate:oxygen oxidoreductase (3R-hydroxylating)

Reaction: (3R)-3-hydroxy-L-glutamate + CO2 + succinate = 2-oxoglutarate + O2 + L-glutamate
Mass and charge balanced.
EC numbers: 1.14.11.76 (L-glutamate 3(R)-hydroxylase)

The same reaction in each source database:
- KEGG R12663 (L-glutamate,2-oxoglutarate:oxygen oxidoreductase (3R-hydroxylating)): L-Glutamate + 2-Oxoglutarate + Oxygen <=> (3R)-3-Hydroxy-L-glutamate + Succinate + CO2
- MetaCyc RXN-21520: L-glutamate + 2-oxoglutarate + dioxygen => (3R)-3-hydroxy-L-glutamate + succinate + CO2
- Rhea 65752: L-glutamate + 2-oxoglutarate + O2 = (3R)-3-hydroxy-L-glutamate + succinate + CO2
